MNXR178255: RXN-5077.c

Reaction: adenosine 5'-phosphosulfate (MNXM1103086) + G7071-MONOMER (MNXM521731) = MONOMER-2720 (MNXM570834)
Not balanced or not checked.
Compounds:
- adenosine 5'-phosphosulfate (MNXM1103086; chebi:58243), C10H12N5O10PS, charge -2, SMILES NC1=NC=NC2=C1N=CN2[C@@H]1O[C@H](COP(=O)([O-])OS(=O)(=O)[O-])[C@@H](O)[C@H]1O
- G7071-MONOMER (MNXM521731; seedM:cpd29275)
- MONOMER-2720 (MNXM570834; seedM:cpd29338)

The same reaction in each source database:
- ModelSEED rxn28304 (RXN-5077.c): APS + G7071-MONOMER = MONOMER-2720
